Pathway: polypeptide chain elongation
Organism: Escherichia fergusonii (strain ATCC 35469 / DSM 13698 / CCUG 18766 / IAM 14443 / JCM 21226 / LMG 7866 / NBRC 102419 / NCTC 12128 / CDC 0568-73)

Class: Protein biosynthesis

Member: Elongation factor P, gene efp (EFER_4199), UniProt B7LLS9
  Location: Cytoplasm
  Function: Involved in peptide bond synthesis. Alleviates ribosome stalling that occurs when 3 or more consecutive Pro residues or the sequence PPG is present in a protein, possibly by augmenting the peptidyl transferase activity of the ribosome. Modification of Lys-34 is required for alleviation.
  Evidence for the pathway: by sequence model
Member: Elongation factor protein EfpL, gene efpL (EFER_2259), UniProt B7LJR2
  Location: Cytoplasm
  Function: Involved in peptide bond synthesis. Alleviates ribosome stalling at di-proline-containing sequences; in rare cases stalled nascent peptides lacking di-Pro can also be rescued.
  Evidence for the pathway: by sequence model
